EC 4.2.3.209: (R)-axinyssene synthase

Class: Lyases (EC 4.-.-.-) > Carbon-oxygen lyases (EC 4.2.-.-) > Acting on phosphates (EC 4.2.3.-)
Reaction catalysed:
- (2E,6E,10E)-geranylgeranyl diphosphate = (R)-axinyssene + diphosphate
Rhea reactions: (2E,6E,10E)-geranylgeranyl diphosphate = (R)-axinyssene + diphosphate (RHEA:75179)
Comments:
- Requires Mg(2+). Characterized from the bacterium Archangium violaceum.
Cofactors recorded on its proteins: Mg(2+) (1)
Pathways recorded on its proteins:
- Secondary metabolite biosynthesis; terpenoid biosynthesis (1)

Swiss-Prot proteins (1 in 1 organisms):
- Archangium violaceum (strain Cb vi76) (Cystobacter violaceus (strain Cb vi76)): cysTC2 (A0A084SQV5)
